carbophenothion
Homo sapiens, Comparative Toxicogenomics Database, MeSH C006901

Carbophenothion metabolite results in decreased activity of protein:
- ACHE (PMID 33844597)

Carbophenothion metabolite affects the activity of protein:
- TP53 (PMID 35435491)
